Caption: Proposed model of the mechanism by which the misregulated expression of E2s, E3s and DUB's may contribute to tumorigenesis and metastasis. The information from the reports described in this review reveals that inhibition of E2s, E3s and DUB's with either small interfering RNA or small molecule inhibitors is sufficient to inhibit the progression and metastasis of tumors. However, some of these reports show that the misregulated expression of the members of the ubiquitination pathway occurs in multiple tumors. It is not clear whether a subpopulation of cells within a tumor, for instance, may rely on the misregulated expression of one member only or on a combination of the misregulated expression of these proteins to support aberrant oncogenic signaling. In addition, it is not clearly demonstrated whether the misregulated expression of E2s and E3s stabilizes oncogenic signaling via the catalysis of non-proteasomal ubiquitin linkages, while DUB's remove ubiquitin linkages that would otherwise lead to proteasomal degradation. Nevertheless, we describe a common conclusion from multiple reports that members of the ubiquitination pathway drive tumor aggressiveness and culminate in metastasis.
Paper: The importance of regulatory ubiquitination in cancer and metastasis. L. H. Gallo, et al. Cell Cycle. 2017;16(7):634-648. PMC5397262, F4
Pathway figure: Proposed model of the mechanism by which the misregulated expression of E2s, E3s and DUB's may contribute to tumorigenesis and metastasis
